MNXR101531: Monogalactosyldiacylglycerol synthase (18:1(9Z)/16:1(9Z))

Reaction: UDP + Monogalactosyldiacylglycerol (1-(9Z)-octadecenoyl,2-(9Z)-hexadecenoyl, 18:1(9Z)/16:1(9Z)) = UDP-alpha-D-galactose + 1,2-Diacyl-sn-glycerol (1-(9Z)-octadecenoyl,2-(9Z)-hexadecenoyl, 18:1(9Z)/16:1(9Z))
Not balanced or not checked.
Compounds:
- UDP (MNXM1102128; chebi:58223), C9H11N2O12P2, charge -3, SMILES O=C1C=CN([C@@H]2O[C@H](COP(=O)([O-])OP(=O)([O-])[O-])[C@@H](O)[C@H]2O)C(=O)N1
- Monogalactosyldiacylglycerol (1-(9Z)-octadecenoyl,2-(9Z)-hexadecenoyl, 18:1(9Z)/16:1(9Z)) (MNXM147159; biggM:mgdg1819Z1619Z)
- UDP-alpha-D-galactose (MNXM1104754; chebi:66914), C15H22N2O17P2, charge -2, SMILES O=C1C=CN([C@@H]2O[C@H](COP(=O)([O-])OP(=O)([O-])O[C@H]3O[C@H](CO)[C@H](O)[C@H](O)[C@H]3O)[C@@H](O)[C@H]2O)C(=O)N1
- 1,2-Diacyl-sn-glycerol (1-(9Z)-octadecenoyl,2-(9Z)-hexadecenoyl, 18:1(9Z)/16:1(9Z)) (MNXM147343; biggM:12dgr1819Z1619Z)

The same reaction in each source database:
- BiGG MGDGS1819Z1619Z (Monogalactosyldiacylglycerol synthase (18:1(9Z)/16:1(9Z))): H+ + Monogalactosyldiacylglycerol (1-(9Z)-octadecenoyl,2-(9Z)-hexadecenoyl, 18:1(9Z)/16:1(9Z)) + UDP C9H11N2O12P2 = 1,2-Diacyl-sn-glycerol (1-(9Z)-octadecenoyl,2-(9Z)-hexadecenoyl, 18:1(9Z)/16:1(9Z)) + UDPgalactose
- BiGG MGDGS_OLE_HDE_c (Monogalactosyldiacylglycerol synthase(18:1(9Z)/16:1(9Z))): H+ + UDP C9H11N2O12P2 + Monogalactosyldiacylglycerol (1-(9Z)-octadecenoyl,2-(9Z)-hexadecenoyl, 18:1(9Z)/16:1(9Z)) = UDPgalactose + 1,2-Diacyl-sn-glycerol (1-(9Z)-octadecenoyl,2-(9Z)-hexadecenoyl, 18:1(9Z)/16:1(9Z))
- ModelSEED rxn34976 (monogalactosyldiacylglycerol synthase (18:1(9Z)/16:1(9Z)); R_MGDGS1819Z1619Z): UDP-galactose + 1,2-Diacyl-sn-glycerol (1-(9Z)-octadecenoyl,2-(9Z)-hexadecenoyl, 18:1(9Z)/16:1(9Z)) = UDP + H+ + Monogalactosyldiacylglycerol (1-(9Z)-octadecenoyl,2-(9Z)-hexadecenoyl, 18:1(9Z)/16:1(9Z))
